Class: ligand-gated ion channel

Ligands:
Endogenous: 5-hydroxytryptamine (agonist, selective; pEC50 4.8-5.8; human; PMID 9950429, 10521471, 16081679, 10825381)
Endogenous: 5-hydroxytryptamine (agonist; pKi 6.0; human; PMID 11489465)
Approved drug: vortioxetine (agonist, partial agonist; pKi 8.4; human; PMID 21486038, 30257860)
Approved drug: azasetron (antagonist; pKi 8.4; human; PMID 11489465)
Approved drug: cocaine (antagonist; pKi 4.8; human; PMID 11489465)
Approved drug: metoclopramide (antagonist; pKi 5.7; human; PMID 11489465)
Approved drug: ondansetron (antagonist; pKi 7.8; human; PMID 11489465)
Approved drug: tubocurarine (antagonist; pKi 4.5; human; PMID 11489465)
1-phenylbiguanide (agonist; pKi 4.9; human; PMID 11489465)
2-methyl-5-HT (agonist; pEC50 4.9; human; PMID 9950429)
meta-chlorphenylbiguanide (agonist, selective; pEC50 5.7; human; PMID 9950429)
meta-chlorphenylbiguanide (agonist; pKi 7.0; human; PMID 11489465)
CSTI-300 (agonist, partial agonist; pKi 8.8; human; PMID 32102919)
quipazine (agonist; pKi 9.0; human; PMID 11489465)
trichloroethanol (allosteric modulator, positive; mouse; increased rate of channel activation; PMID 16257471)
(R)-zacopride (antagonist; pKi 7.7; human; PMID 11489465)
(S)-zacopride (antagonist; pKi 8.8; human; PMID 11489465)
[3H]granisetron (antagonist; pKd 8.8; human; PMID 11489465)
bilobalide (channel blocker, non-selective; pIC50 2.5; human; PMID 21059362)
ginkgolide B (channel blocker, non-selective; pIC50 2.4; human; PMID 21059362)
picrotoxin (channel blocker; pIC50 2.9; mouse; PMID 15814570, 14625088)
picrotoxinin (channel blocker, non-selective; pIC50 4.2; human; PMID 21059362)

Target: 5-HT3AB
Family: 5-HT3 receptors
Subunits: 5-HT3A|5-HT3B